Pathway figure: Current model of grass lignin biosynthesis, which includes aspects of the phenylpropanoid pathway and the flavone pathway
Paper: Grass lignin: biosynthesis, biological roles, and industrial applications. Luigi M. Peracchi, et al. Front Plant Sci. 2024;15(NA). PMC10921064, F1
Candidate Homo sapiens genes, from OCR of the figure and alias matching: APOBEC3H, CAD, DFFB, ACOD1, LYST, PAM, LRIT1, SHCBP1, COMT, CTH, SLC2A1, BRD2, CGA, FSHB

Caption: The current model of grass lignin biosynthesis, which includes aspects of the phenylpropanoid pathway and the flavone pathway. Grass preferential carbon flux is shown with green arrows, while dashed arrows represent unverified steps in the pathways. The current grass phenylpropanoid synthesis model is presented with a yellow background. The “shikimate shunt” is expanded on in the grey shaded region and is part of the phenylpropanoid model. The current monocot flavone synthesis model leading to formation of tricin is presented with a blue background. Monocot monolignols and conjugates found in significant concentrations are highlighted in purple. Phenylpropanoid enzymes: PAL, phenylalanine ammonia lyase; PTAL, phenylalanine/tyrosine ammonia lyase; C4H, cinnamate 4-hydroxylase; 4CL, 4-hydroxycinnamate:CoA ligase; C3H, 4-coumarate 3-hydroxylase/ascorbate peroxidase; CSE, caffeoyl shikimate esterase; HCT, hydroxycinnamoyl CoA: shikimate/quinate hydroxycinnamoyl transferase; C3´H, 4-coumaroyl shikimate 3´-hydroxylase; CCoAOMT, caffeoyl CoA 3-O-methyltransferase; CCR, cinnamoyl CoA reductase; F5H, ferulate/coniferaldehyde 5-hydroxylase; COMT, caffeate/5-hydroxyferulate 3-O-methyltransferase; CAD, cinnamyl alcohol dehydrogenase; PMT, p-coumaroyl-CoA: monolignol transferase; FMT, feruloyl-CoA: monolignol transferase. Flavonoid and flavone-related enzymes: CHS, chalcone synthase; CHI, chalcone isomerase; FNSII, flavone synthase II; A3’H/C5’H, apigenin 3′-hydroxylase/chrysoeriol 5′-hydroxylase
